# CRYAA (crystallin alpha A)

Organism: Homo sapiens
Source: PhosphoSitePlus regulatory sites

Modified sites with a known effect (3):
- K70 acetylation: EVRSDRDkFVIFLDV | domain HSP20 | function: activity, induced; molecular association, regulation; protein conformation | process: apoptosis, inhibited | PMID 22120592; 23508955
- K99 acetylation: DFVEIHGkHNERQDD | domain HSP20 | function: activity, induced; molecular association, regulation; protein conformation | note: increased chaperone function with client proteins | PMID 22120592
- T148 phosphorylation: FCGPKIQtGLDATHA | domain HSP20 | function: activity, induced; molecular association, regulation; intracellular localization; phosphorylation | process: apoptosis, inhibited; transcription, inhibited | protein binding: CRYA1 (disrupted) | PMID 29467334; 34071438; 35168949; 35669493

Protein type: Chaperone; Heat shock protein
UniProt: P02489
